BAFF inhibits autophagy promoting cell proliferation and survival by activating Ca2+-CaMKII-dependent Akt/mTOR signaling pathway in normal and neoplastic B-lymphoi d cells
BAFF inhibits autophagy promoting cell proliferation and survival by activating Ca2+-CaMKII-dependent Akt/mTOR signaling pathway in normal and neoplastic B-lymphoi d cells. Xiaoqing Dong, et al. Cell Signal. 2019 Jan;53:68-79. PMC6289808, F8

hsBAFF inhibits autophagy, promoting cell proliferation and survival, by increasing ULK1 phosphorylation (Ser757) and decreasing LC3-II protein expression in normal and neoplastic B-lymphoid cells. This is through activating the Ca2+-CaMKII-Akt-mTOR signaling pathway. Manipulation of intracellular Ca2+ level or CaMKII, Akt, or mTOR activity to promote autophagy may be exploited for prevention of excessive BAFF-induced aggressive B-cell disorders.
